Ankrah2021 - Genome scale metabolic model of Drosophila gut microbe Lactobacillus brevis (BioModels MODEL2002040005): Isoleucine biosynthesis
Organism: Levilactobacillus brevis
2 reactions and 2 genes.

1. L-threonine deaminase (THRD_L), EC 4.3.1.19
   L-Threonine => 2-Oxobutanoate + Ammonium  (cytoplasm)
   Genes: non-geneassociatedreaction

2. 2-aceto-2-hydroxybutanoate synthase (ACHBS), EC 2.2.1.6
   2-Oxobutanoate + H+ + Pyruvate => (S)-2-Aceto-2-hydroxybutanoate + CO2  (cytoplasm)
   Genes: LbDm2_2342